MNXR120490: reaction in the MetaNetX namespace

Reaction: NADH + a 2-aminomalonyl semialdehyde-[L-seryl-carrier protein] + H(+) = O-[S-(L-seryl)pantetheine-4'-phosphoryl]-L-serine residue + NAD(+)
Mass and charge balanced.
EC numbers: 1.1.1

The same reaction in each source database:
- MetaCyc RXN-16907: an L-seryl-[L-seryl-carrier protein] + NAD+ => a 2-aminomalonyl semialdehyde-[L-seryl-carrier protein] + NADH + H+
